Organism: Homo sapiens
Type: enzyme
EC: 2.3.2.23
General function: Involved in acid-amino acid ligase activity
Specific function: Accepts ubiquitin from the E1 complex and catalyzes its covalent attachment to other proteins. In vitro catalyzes monoubiquitination and 'Lys-48'-linked polyubiquitination. May be involved in degradation of katenin.
Domains: UQ_con (PF00179)

Reactions:
Adenosine triphosphate + ubiquitin + protein lysine = Adenosine monophosphate + Pyrophosphate + protein N-ubiquityllysine (experimental data)

Associated metabolites:
Adenosine monophosphate; Pyrophosphate; Adenosine triphosphate; Phosphate

Pathways:
Herpes simplex virus 1 infection (map05168); protein ubiquitination; Ubiquitin mediated proteolysis (map04120)

Gene Ontology:
Biological process: protein monoubiquitination; protein K48-linked ubiquitination
Function: small conjugating protein ligase activity; acid-amino acid ligase activity; ligase activity, forming carbon-nitrogen bonds; catalytic activity; ligase activity
Molecular function: ATP binding; ubiquitin-protein ligase activity
Process: regulation of macromolecule metabolic process; metabolic process; macromolecule metabolic process; regulation of metabolic process; macromolecule modification; protein modification process; post-translational protein modification; regulation of biological process; regulation of protein metabolic process; biological regulation

References:
PMID 14702039, PMID 15489334, PMID 19413330, PMID 15164053, PMID 20061386, PMID 12037680

Protein: Ubiquitin-conjugating enzyme E2 R2 (gene UBE2R2, UniProt Q712K3, HMDBP09289, locus 9p13.3); also called Ubiquitin carrier protein R2, Ubiquitin-conjugating enzyme E2-CDC34B, Ubiquitin-protein ligase R2